Text mining of the figure suggests these Homo sapiens genes: MSN, GYPE, GPI, GNPDA1, EEF1A2

Caption: Synaptic changes in the basal ganglia circuitry in HD. In the healthy brain, activation of D1-MSNs of the direct pathway (blue) leads to disinhibition of the thalamus, which increases excitatory feedback to the motor cortex. Activation of the D2-MSNs of the indirect pathway (purple) leads to inhibition of the thalamus, which decreases excitatory feedback to the motor cortex. Dopaminergic inputs from the SNc produces different outcomes in D1- and D2-MSNs; inhibiting D2-MSNs, while exciting D1-MSNs. Early in HD, there is a preferential loss of D2-MSNs leading to increased output along the direct pathway, mediated by D1-MSNs. The decreased inhibitory output through the indirect pathway and increased output through the direct pathway, lead to the development of unwanted, hyperkinetic movements called chorea (GPe, Globus pallidus externa; GPi, Globus pallidus interna; STN, Subthalamic Nucleus; SNc, Substantia Nigra pars compacta). Template taken and modified with BioRender.com.
Paper: Striatal Chloride Dysregulation and Impaired GABAergic Signaling Due to Cation-Chloride Cotransporter Dysfunction in Huntington’s Disease. Melissa Serranilla, et al. Front Cell Neurosci. 2021;15:817013. PMC8795088, F4
Pathway figure: Striatal Chloride Dysregulation and Impaired GABAergic Signaling Due to Cation-Chloride Cotransporter Dysfunction in Huntington’s Disease
